Organism: Escherichia coli K-12 MG1655
Source: RegulonDB 14.5
Regulator type: transcription factor
Targets: 26 genes (24 activated, 2 repressed, 0 both)
Site symmetry: inverted-repeat
Sequences: binding site in capitals, flanks in lower case

Regulated transcription units and genes:
- yrbL (promoter yrbLp): yrbL, protein kinase-like domain-containing protein YrbL
    repressor when phosphorylated, site ctttcagaagAACCTTAAGAAAACCTTAAGaggcattgtt at -52.5 from the transcription start; strong evidence (a person inferred or reviewed a computer inference of sequence function based on similarity to a consensus sequence.; binding of purified proteins; gene expression analysis; high-throughput dna affinity purification (dap) sequencing). PMID 22442305, 34824476
- csgDEFG (promoter csgDp1, sigma70): csgD, DNA-binding transcriptional dual regulator CsgD; csgE, curli assembly component CsgE; csgF, curli assembly component CsgF; csgG, curli secretion channel
    activator when phosphorylated, site tatcatttctAAACTTAATAAAACCTTAAGgttaacattt at -90.5 from the transcription start; strong evidence (a person inferred or reviewed a computer inference of sequence function based on similarity to a consensus sequence.; binding of purified proteins; gene expression analysis). PMID 22442305
- eptA: eptA, phosphoethanolamine transferase EptA
    activator when phosphorylated, site accttaagaaCTTAAGGTTGGCTTAATTTTgctttgcgag at -53.5 from the first gene; confirmed evidence (a person inferred or reviewed a computer inference of sequence function based on similarity to a consensus sequence.; binding of purified proteins; gene expression analysis; high-throughput dna affinity purification (dap) sequencing; high-throughput genomic selex-chip evidence). PMID 22442305, 34824476
- arnBCADTEF: arnB, UDP-4-amino-4-deoxy-L-arabinose aminotransferase; arnC, undecaprenyl-phosphate 4-deoxy-4-formamido-L-arabinose transferase; arnA, fused UDP-4-amino-4-deoxy-L-arabinose formyltransferase/UDP-glucuronate dehydrogenase; arnD, putative 4-deoxy-4-formamido-L-arabinose-phosphoundecaprenol deformylase ArnD; arnT, lipid IVA 4-amino-4-deoxy-L-arabinosyltransferase; arnE, undecaprenyl-phosphate-α-L-Ara4N flippase - ArnE subunit; arnF, undecaprenyl-phosphate-α-L-Ara4N flippase - ArnF subunit
    activator when phosphorylated, site atattagtttCTTAAGGTTAAGTTAATATTctatccttaa at -87.5 from the first gene; strong evidence (a person inferred or reviewed a computer inference of sequence function based on similarity to a consensus sequence.; binding of purified proteins; gene expression analysis; high-throughput dna affinity purification (dap) sequencing). PMID 15322361, 15659689, 16428424, 22442305, 34824476
- yibD: waaH, UDP-glucuronate:LPS(HepIII) glycosyltransferase
    activator when phosphorylated, site atctcacaggCTTAATAGTTTCTTAATACAaagcctgtaa at -55.5 from the first gene; weak evidence (a person inferred or reviewed a computer inference of sequence function based on similarity to a consensus sequence.; gene expression analysis). PMID 16428424
- dgkA (promoter dgkAp1): dgkA, diacylglycerol kinase
    activator when phosphorylated, site taccaggatgCTTAATGGTAAATTCAGTAAtttgtagtaa at -30.5 from the transcription start; confirmed evidence (a person inferred or reviewed a computer inference of sequence function based on similarity to a consensus sequence.; binding of purified proteins; site mutation; gene expression analysis). PMID 21463370
- tomB-hha (promoter tomBp, sigma70): tomB, Hha toxicity modulator TomB; hha, haemolysin expression-modulating protein Hha
    activator when phosphorylated, site ataacctacgAACATTAAGGAGTAATTGAAccaccaactc at -394.5 from the transcription start; strong evidence (a person inferred or reviewed a computer inference of sequence function based on similarity to a consensus sequence.; binding of purified proteins). PMID 22442305
- putA (promoter putAp, sigma70): putA, fused DNA-binding transcriptional repressor / proline dehydrogenase / 1-pyrroline-5-carboxylate dehydrogenase PutA
    repressor when phosphorylated, site acatcatggaTATTTCACGATAACGTTAAGttgcaccttt at 2.5 from the transcription start; strong evidence (a person inferred or reviewed a computer inference of sequence function based on similarity to a consensus sequence.; binding of purified proteins). PMID 22442305
- cspI (promoter cspIp1): cspI, Qin prophage; cold shock-like protein CspI
    activator when phosphorylated, site tccatgagccAAAATTCCTGAAATCTTAAGggtaagataa at -137.5 from the transcription start; strong evidence (a person inferred or reviewed a computer inference of sequence function based on similarity to a consensus sequence.; binding of purified proteins). PMID 22442305
- fimB (promoter fimBp2): fimB, Type 1 fimbriae regulatory protein FimB
    activator when phosphorylated, site ttgaacgaatATTAAATTTTGCTGAATTTTttatgttgat at -41.5 from the transcription start; strong evidence (a person inferred or reviewed a computer inference of sequence function based on similarity to a consensus sequence.; binding of purified proteins). PMID 22442305
- qseBC (promoter qseBp2): qseB, DNA-binding transcriptional activator QseB; qseC, sensor histidine kinase QseC
    activator when phosphorylated, site caagatagtcCTTAACAACTTCTTAAGGGAaaaaaataaa at -13.5 from the transcription start; strong evidence (binding of purified proteins; gene expression analysis). PMID 24062463
- emrD (promoter emrDp, sigma54): emrD, multidrug efflux pump EmrD
    activator when phosphorylated; weak evidence (gene expression analysis). PMID 32379525
- csgDEFG (promoter csgDp3, sigma38): csgD, DNA-binding transcriptional dual regulator CsgD; csgE, curli assembly component CsgE; csgF, curli assembly component CsgF; csgG, curli secretion channel
    activator when phosphorylated, site tatcatttctAAACTTAATAAAACCTTAAGgttaacattt at -90.5 from the transcription start; strong evidence (a person inferred or reviewed a computer inference of sequence function based on similarity to a consensus sequence.; binding of purified proteins; gene expression analysis). PMID 22442305
- glpABC (promoter glpAp, sigma70): glpA, anaerobic glycerol-3-phosphate dehydrogenase subunit A; glpB, anaerobic glycerol-3-phosphate dehydrogenase subunit B; glpC, anaerobic glycerol-3-phosphate dehydrogenase subunit C
    activator when phosphorylated; weak evidence (inferred from expression pattern). PMID 35495665

Regulon: BasR regulon
The transcriptional regulatory protein BasR is part of the two-component BasS/BasR signal transduction system . BasS functions as a membrane-associated protein kinase that phosphorylates BasR in response to elevated levels of Fe(III) which can permeabilize the outer membrane and result in cell death . Phosphorylation of BasR increases the affinity for its specific DNA binding sites, leading to the transcriptional expression of several genes involved in modification of lipopolysaccharide to prevent excessiveFe(III) binding . basR expression is necessary for lipid A modifications when E. coli is grown in low concentrations of Mg2+. These modifications are necessary for the survival of cells exposed to polymyxin B . BasR is not an essential protein .
Encoded by: basR
Also called: PmrA; BasR; BasR response regulator
Active forms: DNA-binding transcriptional dual regulator BasR-phosphorylated
